H2BC11 (histone cluster 1, H2bj)
Signalling relations curated in SPIKE. Organism: Homo sapiens.

- Member of: H2B (family)